integrator complex subunit 14
KEGG ortholog K28448
Symbol: INTS14, VWA9

[Functional classification]
* KEGG Orthology (KO) > Brite Hierarchies > Protein families: genetic information processing > Spliceosome
* Spliceosome > Other splicing related proteins > Proteins involved in snRNP biogenesis > Integrator complex

[Genes in model organisms]
* Homo sapiens (human): INTS14
* Mus musculus (house mouse): Ints14
* Drosophila melanogaster (fruit fly): IntS14
* Rattus norvegicus (rat): Ints14
* Danio rerio (zebrafish): ints14

[References]
* Sabath K et al. INTS10-INTS13-INTS14 form a functional module of Integrator that binds nucleic acids and the cleavage module. Nat Commun 11:3422 (2020) PMID:32647223
